A KEGG ortholog group

[Pathways]
ECM-receptor interaction (map04512)
Integrin signaling (map04518)

[Diseases]
Bifid nose with or without anorectal and renal anomalies (H00685)
Manitoba oculotrichoanal syndrome (H00686)
Fraser syndrome (H00687)
Trigonocephaly (H01207)
Unilateral or bilateral isolated cryptophthalmos (H02852)

[Functional classification]
KEGG Orthology (KO) > Brite Hierarchies > Protein families: signaling and cellular processes > Lectins
Lectins > C-Type lectins > Lecticans

The ortholog described above: FRAS1-related extracelluar matrix protein 1/2
KEGG ortholog K23380
Symbol: FREM1_2

[Genes in model organisms]
Homo sapiens (human): FREM1, FREM2
Mus musculus (house mouse): Frem2, Frem1
Rattus norvegicus (rat): Frem1, Frem2
Danio rerio (zebrafish): frem1a, frem2a, frem1b, frem2b

[References]
Kiyozumi D et al. Identification of a novel cell-adhesive protein spatiotemporally expressed in the basement membrane of mouse developing hair follicle. Exp Cell Res 306:9-23 (2005) doi:10.1016/j.yexcr.2005.01.020
Jadeja S et al. Identification of a new gene mutated in Fraser syndrome and mouse myelencephalic blebs. Nat Genet 37:520-5 (2005) doi:10.1038/ng1549
